MIR124-2HG (Homo sapiens): relations recorded in Comparative Toxicogenomics Database
This database curates links between chemicals and genes. Its gene-to-gene pairs are inferred by rule, often only because both genes are linked to the same chemical, so the cited papers may not show a direct effect.

MIR124-2HG has its expression controlled by NOG [PMID 27188386].
MIR124-2HG is affected by belinostat [PMID 26272509]; dorsomorphin [PMID 27188386]; entinostat [PMID 26272509, 27188386]; mercury dibromide [PMID 27188386]; methylmercury chloride [PMID 28001369]; p-chloromercuribenzoic acid [PMID 26272509, 27188386]; panobinostat [PMID 27188386]; phenylmercury acetate [PMID 27188386]; trichostatin A [PMID 26272509, 27188386]; valproic acid [PMID 24935251, 26272509, 27188386, 28001369].